Organism: Homo sapiens
Source: HPA subcellular, additional location

Members (2):
DYNC2H1, SPAG8

Category: Cytosol;Nucleoplasm;Principal piece